CASP4 inflammasome assembly

Organism: Homo sapiens
Source: Reactome R-HSA-9948001; GO: non-canonical inflammasome complex assembly (GO:0160075)

Part of: Activation of inflammatory caspases

Caspase-4 (CASP4) is an inflammatory caspase involved in the innate immune response, particularly against Gram-negative bacteria, and is activated when intracellular bacterial lipopolysaccharide (LPS) binds to the N-terminal caspase activation and recruitment domain (CARD) of CASP4 (Shi J et al., 2014; An J et al., 2019, 2022; Wang K et al., 2020). LPS can enter the host cell cytosol through several mechanisms, including endocytosis of LPS-containing outer membrane vesicles (OMVs), which are naturally secreted by Gram-negative bacteria (Wacker MA et al., 2017; Bitto NJ et al., 2018; reviewed by Barker JH & Weiss JP 2019; Page MJ et al., 2022). Additionally, LPS may be released from phagocytosed bacteria following the rupture of phagolysosomal compartments, allowing bacterial components to escape into the host cytosol. Guanylate-binding proteins (GBPs), a family of interferon-inducible, dynamin-like GTPases, localize to pathogen-containing vacuoles or directly to exposed LPS on the bacterial cell surface. There, GBPs, namely, GBP1, GBP2, GBP3 and GBP4, assemble into a supramolecular complex known as the GBP coat, which disrupt bacterial membranes and exposes LPS to the cytosol, thereby promoting CASP4 recruitment (Santos JC et al., 2020, Wandel MP et al., 2020). LPS-bound CASP4 oligomerizes and undergoes self-cleavage at specific sites, leading to the full proteolytic activity (Wang K et al., 2020; Chan AH et al., 2023).
Activated CASP4 can then cleave gasdermin D (GSDMD), which is also a substrate of CASP1, CASP5, and Casp11, a murine homolog of human CASP4/CASP5 (Shi J et al., 2014, 2015; Kayagaki N et al., 2015; Zhao Y et al., 2018; Wang K et al., 2020). The resulting N-terminal fragment of GSDMD oligomerizes to form pores in the cell membrane, leading to pyroptosis in mammals (Liu X et al., 2016; Ding J et al., 2016; Sborgi L et al., 2016; Aglietti RA et al., 2016). In addition, CASP4 and CASP5 cleave pro-interleukin-18 (pro-IL-18) at aspartic acid D36 with high efficiency, producing the mature, active cytokine (Shi X et al., 2023; Exconde PM et al., 2023; Devant P et al., 2023; reviewed by Exconde PM, 2024). Structural analyses revealed that this cleavage relies on a bivalent recognition mechanism, in which pro-IL-18 binds caspase-4 through two interfaces: the protease exosite binds a hydrophobic pocket within pro-IL-18, while the active site of CASP4 engages charged residues located within and adjacent to the tetrapeptide recognition motif in the pro-domain (Shi X et al., 2023; Devant P et al., 2023). In contrast, CASP4- and CASP5-mediated cleavage of pro-IL-1β at D27 produces an inactive fragment that lacks receptor-stimulating activity (Exconde PM et al., 2023; reviewed by Exconde PM, 2024). An alternative CASP4-mediated cleavage at D116, the canonical pro-IL-1β activation site, has been observed but occurs with lower efficiency comparing to pro-IL-18 processing (Bibo-Verdugo B et al., 2020; Chan AH et al., 2023; Devant P et al., 2023).
Intracellular bacterial pathogens have evolved strategies to suppress host inflammatory responses. For example, Shigella flexneri secretes the type III secretion system (T3SS) effector OspC3, which catalyzes ADP-riboxanation of CASP4, thereby inhibiting LPS-induced, CASP4-mediated pyroptosis (Li Z et al., 2021; Hou Y et al., 2023).
References, PMID: 32581219, 35155966, 29177860, 26375259, 25119034, 30694581, 28409545, 37558421, 37993712, 38837391, 32541830, 35458656, 32109412, 38103201, 27281216, 34671164, 25964352, 27339137, 36624349, 37993714, 26375003, 27383986, 27418190, 32554464, 30003588, 30696842

Steps, following the curated links (steps without a link are placed after those that make their inputs):

1. CASP4 binds exposed LPS on the bacterial surface
Caspase-4 (CASP4) binds intracellular bacterial lipopolysaccharide (LPS) with high affinity via its N-terminal caspase activation and recruitment domain (CARD) (Shi J et al., 2014; An J et al., 2019, 2022; Wang K et al., 2020; Dilucca M & Petr Broz P 2023). LPS can be released from phagocytosed bacteria following rupture of the phagolysosomal membrane, allowing bacteria to escape into the host cytosol. Guanylate-binding proteins (GBP), specifically GBP1, GBP2, GBP3, and GBP4, are a family of interferon-inducible, dynamin-like GTPases, that localize to the surface of Gram-negative bacteria. There, they assemble into a supramolecular complex, known as GBP coat. This GBP complex disrupts bacterial membranes, exposing LPS and thereby facilitating the binding of CASP4 to the bacterial surface (Santos JC et al., 2020, Wandel MP et al., 2020; Dickinson MS et al., 2023). Alternatively, LPS can enter the host cell cytosol through endocytosis of LPS-containing outer membrane vesicles (OMVs), which are naturally secreted by Gram-negative bacteria (Wacker MA et al., 2017; Bitto NJ et al., 2018; reviewed by Barker JH & Weiss JP 2019; Page MJ et al., 2022).
Upon LPS binding, CASP4 oligomerizes and undergoes activation through the auto-proteolytic cleavage (Wang K et al., 2020; Chan AH et al., 2023; Dilucca M & Petr Broz P 2023). Activated CASP4 subsequently cleaves gasdermin D (GSDMD), which is also a substrate of CASP1, CASP5, and Casp11, a murine ortholog of CASP4/CASP5 (Shi J et al., 2014, 2015; Kayagaki N et al., 2015; Zhao Y et al., 2018; Wang K et al., 2020). The released N-terminal fragment of GSDMD oligomerizes to form pores in the cell membrane, leading to pyroptosis, a lytic, pro-inflammatory form of cell death that eliminates infected cells and prevents pathogen spread (Liu X et al., 2016; Ding J et al., 2016; Sborgi L et al., 2016; Aglietti RA et al., 2016). In addition, CASP4 and CASP5 cleave pro-interleukin-18 (pro-IL-18) at aspartic acid D36 with high efficiency, producing the mature, active cytokine (Shi X et al., 2023; Exconde PM et al., 2023; Devant P et al., 2023; reviewed by Exconde PM, 2024). In contrast, cleavage of pro-IL-1β by CASP4 and CASP5 at D27 produces an inactive fragment that lacks receptor-stimulating activity (Exconde PM et al., 2023; reviewed by Exconde PM, 2024). An alternative CASP4-mediated cleavage at D116, the canonical pro-IL-1β activation site, has been observed but occurs with lower efficiency comparing to pro-IL-18 processing (Bibo-Verdugo B et al., 2020; Chan AH et al., 2023; Devant P et al., 2023).
Intracellular bacterial pathogens have evolved strategies to suppress host inflammatory responses. For example, Shigella flexneri secretes the type III secretion system (T3SS) effector OspC3, which catalyzes ADP-riboxanation of CASP4 at the active site arginine residue R314, thereby inhibiting its enzymatic activity and blocking CASP4-mediated pyroptosis (Li Z et al., 2021; Hou Y et al., 2023).
Inputs: LPS:(GBP1:GBP2:GBP3:GBP4) oligomer + CASP4(?-377)
Outputs: CASP4:LPS:(GBP1:GBP2:GBP3:GBP4:GDP) oligomer
Location: cytosol
Where:
  CASP4:LPS:(GBP1:GBP2:GBP3:GBP4:GDP) oligomer = complex of LPS:(GBP1:GBP2:GBP3:GBP4) oligomer, CASP4(?-377)
References, PMID: 32581219, 38837391, 37993712, 32541830, 35458656, 37074641, 32109412, 38103201, 27281216, 34671164, 27339137, 36624349, 26375259, 25119034, 28409545, 37993714, 37023136, 27383986, 32554464, 27418190, 37558421, 30003588, 30696842
Follows, from another pathway: GBP1:GBP2:GBP3:GBP4 forms higher-order structures (in GBP-mediated host defense)
Next: step 2

2. CASP4 forms dimers on the bacterial surface
Upon sensing cytoplasmic LPS, caspase-4 (CASP4) forms oligomers/dimers (Shi J et al. 2014; Fernández-Duran I et al., 2021). Oligomerization is thought to bring CASP4 molecules into close proximity, facilitating CASP4 activation through self-cleavage (Shi J et al. 2014). SERPINB1 binding to CASP4 monomers limits the activity of CASP4 by preventing CASP4 oligomerization and activation (Choi YJ et al., 2019).
Inputs: CASP4(?-377) + CASP4:LPS:(GBP1:GBP2:GBP3:GBP4:GDP) oligomer
Outputs: 2xCASP4:LPS:(GBP1:GBP2:GBP3:GBP4:GDP) oligomer
Location: cytosol
Inhibited by: CASP4:SERPINB1 (active unit: SERPINB1)
Where:
  2xCASP4:LPS:(GBP1:GBP2:GBP3:GBP4:GDP) oligomer = complex of LPS:(GBP1:GBP2:GBP3:GBP4) oligomer, 2 CASP4(?-377)
  CASP4:SERPINB1 = complex of CASP4(?-377), SERPINB1
References, PMID: 25119034, 34916628, 30692621
Next: step 3

3. CASP4 autocatalysis on the bacterial surface
Upon recognition of bacterial lipopolysaccharide (LPS), human pro-caspase-4 (CASP4) molecules are brought into close proximity, promoting CASP4 dimerization. In the dimeric state, the protease domains of the two inactive CASP4 monomers align in an antiparallel orientation. This dimerization induces conformational changes that expose the catalytic sites, enabling autocatalytic cleavage into smaller fragments. Biochemical analysis of LPS-activated human CASP4 purified from insect cells revealed four processed fragments, p31 (CASP4(1-270)), p24 (CASP4(60-270)), p12 (CASP4(271-377)), and p10 (CASP4(290-377)), which are generated through three autoprocessing events at aspartic acid residue 59 (D59), D270, and D289, as determined by N-terminal sequencing and mass spectrometry (Wang K et al., 2020). In this processing model, the large subunit corresponds to p31 (CASP4(1–270)) and the small subunit to p10 (CASP4(290–377)) (Wang K et al., 2020). The large and small subunits from each monomer then assemble into two p31:p10 heterodimers, which subsequently associate to form a 2x(CASP4(1–270):CASP4(290–377)) heterotetramer, the catalytically active form of CASP4 (Casson CN et al., 2015; Wang K et al., 2020; Chan AH et al., 2023; Shi X et al., 2023; Dilucca M & Broz P, 2023; reviewed by Ross C et al., 2022). Notably, cleavage at D289 is the only autoprocessing event essential for full CASP4 activation and the induction of pyroptosis (Wang K et al., 2020). Additionally, autoprocessing at D289 may generate a p33:p10 active CASP4 (Wang K et al., 2020; Chan AH et al., 2023).
Once activated, caspase-4 (CASP4) cleaves gasdermin D (GSDMD), a substrate also targeted by CASP1, CASP4, and Casp11, a murine homolog of human CASP4 and CASP5 (Shi J et al., 2015; Kayagaki N et al., 2015; Zhao Y et al., 2018; Wang K et al., 2020; Downs KP et al., 2020). This cleavage releases the cytotoxic N-terminal fragment, GSDMD(1–275), which oligomerizes to form membrane pores and induce pyroptosis, while the C-terminal fragment, GSDMD(276–484), normally inhibits pore formation by binding the N-terminus (Shi J et al., 2015; Liu X et al., 2016; Ding J et al., 2016; Sborgi L et al., 2016; Aglietti RA et al., 2016; Liu Z et al., 2019; Yang J et al., 2018; Kuang S et al., 2017; Wang K et al., 2020). In addition, CASP4 efficiently cleaves pro-IL-18 at D36 to produce the mature, active cytokine, a process driven by a unique bivalent recognition mechanism involving both a protease exosite and the active site. In contrast, CASP4-mediated cleavage of pro-IL-1β, occurring primarily at D27, yields an inactive fragment, with less efficient processing observed at D116, the canonical pro-IL-1β activation site (Shi X et al., 2023; Devant P et al., 2023; Exconde PM et al., 2023; Chan AH et al., 2023).
Inputs: 2xCASP4:LPS:(GBP1:GBP2:GBP3:GBP4:GDP) oligomer
Outputs: activated CASP4 + LPS:(GBP1:GBP2:GBP3:GBP4) oligomer + 2 CASP4(271-289)
Location: cytosol
Catalysed by: 2xCASP4:LPS:(GBP1:GBP2:GBP3:GBP4:GDP) oligomer, cysteine-type endopeptidase activity (active unit: CASP4(?-377)) (EC 3.4.22.-)
Inhibited by: CALM:OspC3:CASP4:LPS:GBPs (active unit: OspC3)
Where:
  activated CASP4 = complex of 2 Caspase-4 p20:p10 dimer
  Caspase-4 p20:p10 dimer = complex of CASP4 p20, CASP4 p10
  CALM:OspC3:CASP4:LPS:GBPs = complex of 2 CALM:OspC3, 2xCASP4:LPS:(GBP1:GBP2:GBP3:GBP4:GDP) oligomer
  CALM:OspC3 = complex of CALM, OspC3
  CALM = any of CALM1, CALM2, CALM3
References, PMID: 37993712, 35080918, 37074641, 32109412, 38103201, 27281216, 29177860, 25964352, 27339137, 26375259, 25119034, 37993714, 26375003, 27383986, 27418190, 37558421
Leads on, in another pathway, to: CASP4 cleaves IL1B at D116 (in CASP4-mediated substrate cleavage); CASP4 cleaves IL18 at D36 (in CASP4-mediated substrate cleavage); CASP4 cleaves GSDMD (in CASP4-mediated substrate cleavage); CASP4 cleaves IL1B at D27 (in CASP4-mediated substrate cleavage)

4. CASP4 binds LPS micelles
Caspase-4 (CASP4), an inflammatory caspase, is activated when intracellular bacterial lipopolysaccharide (LPS) binds to the N-terminal caspase activation and recruitment domain (CARD) of CASP4 (Shi J et al., 2014; An J et al., 2019, 2022; Wang K et al., 2020). CASP4 recognizes both hexa- and tetra-acylated lipid A moieties of LPS (Lagrange et al., 2018). LPS can enter the host cell cytosol through several mechanisms, including endocytosis of LPS-containing outer membrane vesicles (OMVs), which are naturally secreted by Gram-negative bacteria (Wacker MA et al., 2017; Bitto NJ et al., 2018; reviewed by Barker JH & Weiss JP 2019; Page MJ et al., 2022). Additionally, LPS may be released from phagocytosed bacteria following the rupture of phagolysosomal compartments and the fragmentation of bacterial membranes within the host cytosol. Due to its amphiphilic nature, LPS can self-assemble into micellar structures, with hydrophobic lipid A moieties clustered internally. These intracellular LPS micelles are recognized by CASP4 (and CASP5), which may disaggregate LPS micelles, breaking them into smaller structures (Wacker MA et al., 2017; An J et al., 2019).
Upon LPS micelles binding, CASP4 oligomerizes and undergoes auto-proteolytic cleavage at specific sites, resulting in full proteolytic activation (Wang K et al., 2020; Chan AH et al., 2023). Activated CASP4 subsequently cleaves gasdermin D (GSDMD), which is also a substrate of CASP1, CASP5, and Casp11, a murine ortholog of human CASP4/CASP5 (Shi J et al., 2014, 2015; Kayagaki N et al., 2015; Zhao Y et al., 2018; Wang K et al., 2020). The N-terminal fragment of GSDMD oligomerizes to form pores in the cell membrane, leading to pyroptosis, a lytic, pro-inflammatory form of cell death that eliminates infected cells and prevents pathogen spread (Liu X et al., 2016; Ding J et al., 2016; Sborgi L et al., 2016; Aglietti RA et al., 2016). CASP4 (and CASP5) also efficiently processes pro-interleukin-18 (pro-IL-18) at aspartic acid residue D36 to generate its mature, biologically active form (Shi X et al., 2023; Exconde PM et al., 2023; Devant P et al., 2023; reviewed by Exconde PM, 2024). In contrast, cleavage of pro-IL-1β by CASP4 and CASP5 at D27 produces an inactive fragment that lacks receptor-stimulating activity (Exconde PM et al., 2023; reviewed by Exconde PM, 2024). An alternative CASP4-mediated cleavage at D116, the canonical pro-IL-1β activation site, has been observed but occurs with lower efficiency comparing to pro-IL-18 processing (Bibo-Verdugo B et al., 2020; Chan AH et al., 2023; Devant P et al., 2023).
Intracellular bacterial pathogens have evolved strategies to suppress host inflammatory responses. For example, Shigella flexneri secretes the type III secretion system (T3SS) effector OspC3, which catalyzes ADP-riboxanation of CASP4 at the active site arginine residue R314, thereby inhibiting its enzymatic activity and blocking CASP4-mediated pyroptosis (Li Z et al., 2021; Hou Y et al., 2023).
Inputs: LPS micelles [bacterial outer membrane vesicle] + CASP4(?-377) [cytosol]
Outputs: CASP4:LPS micelles [cytosol]
Where:
  LPS micelles = lipopolysaccharide
  CASP4:LPS micelles = complex of LPS micelles, CASP4(?-377)
References, PMID: 37993712, 38837391, 35458656, 32109412, 38103201, 35155966, 27281216, 34671164, 27339137, 36624349, 26375259, 25119034, 30694581, 28409545, 37993714, 26375003, 27383986, 27418190, 32554464, 37558421, 30003588, 30696842
Next: step 5

5. CASP4 dimerizes
Sensing of cytoplasmic lipopolysaccharide (LPS) by caspase-4 (CASP4) is thought to bring CASP4 molecules into close proximity, facilitating their dimerization and/or oligomerization, which leads to activation via self-cleavage (Shi J et al. 2014; Wacker MA et al., 2017; Fernández-Duran I et al., 2022; reviewed by Clark AC, 2016). SERPINB1 binding limits the activity of CASP4 by preventing CASP4 oligomerization and activation (Choi YJ et al., 2019).
Inputs: CASP4(?-377) + CASP4:LPS micelles
Outputs: 2xCASP4:LPS micelles
Location: cytosol
Inhibited by: CASP4:SERPINB1 (active unit: SERPINB1)
Where:
  2xCASP4:LPS micelles = complex of LPS micelles, 2 CASP4(?-377)
References, PMID: 25119034, 26750439, 28409545, 34916628, 30692621
Next: step 6

6. CASP4 autocatalysis on LPS micelles
Once pro-caspase-4 (CASP4) monomers are brought into close proximity through binding to bacterial LPS, they form dimeric structures in which the protease domains of the two inactive monomers align in an anti-parallel orientation (reviewed by Ross C et al., 2022). This dimerization induces conformational changes that expose the catalytic sites, enabling autocatalytic cleavage into smaller fragments. Biochemical analysis of LPS-activated human CASP4 purified from insect cells revealed four processed fragments, p31 (CASP4(1-270)), p24 (CASP4(60-270)), p12 (CASP4(271-377)), and p10 (CASP4(290-377)), which are generated through three autoprocessing events at aspartic acid residue 59 (D59), D270, and D289, as determined by N-terminal sequencing and mass spectrometry (Wang K et al., 2020). In this processing model, the large subunit corresponds to p31 (CASP4(1–270)) and the small subunit to p10 (CASP4(290–377)) (Wang K et al., 2020). The large and small subunits from each monomer then assemble into two p31:p10 heterodimers, which subsequently associate to form a 2x(CASP4(1–270):CASP4(290–377)) heterotetramer, the catalytically active form of CASP4 (Casson CN et al., 2015; Wang K et al., 2020; Chan AH et al., 2023; Shi X et al., 2023; Dilucca M & Broz P, 2023; reviewed by Ross C et al., 2022). Notably, cleavage at D289 is the only autoprocessing event essential for full CASP4 activation and the induction of pyroptosis (Wang K et al., 2020). Additionally, autoprocessing at D289 may generate a p33:p10 active CASP4 (Wang K et al., 2020; Chan AH et al., 2023).
Once activated, caspase-4 (CASP4) cleaves gasdermin D (GSDMD), a substrate also targeted by CASP1, CASP4, and Casp11, a murine homolog of human CASP4 and CASP5 (Shi J et al., 2015; Kayagaki N et al., 2015; Zhao Y et al., 2018; Wang K et al., 2020; Downs KP et al., 2020). This cleavage releases the cytotoxic N-terminal fragment, GSDMD(1–275), which oligomerizes to form membrane pores and induce pyroptosis, while the C-terminal fragment, GSDMD(276–484), normally inhibits pore formation by binding the N-terminus (Shi J et al., 2015; Liu X et al., 2016; Ding J et al., 2016; Sborgi L et al., 2016; Aglietti RA et al., 2016; Liu Z et al., 2019; Yang J et al., 2018; Kuang S et al., 2017; Wang K et al., 2020). In addition, CASP4 efficiently cleaves pro-IL-18 at D36 to produce the mature, active cytokine, a process driven by a unique bivalent recognition mechanism involving both a protease exosite and the active site. In contrast, CASP4-mediated cleavage of pro-IL-1β, occurring primarily at D27, yields an inactive fragment, with less efficient processing observed at D116, the canonical pro-IL-1β activation site (Shi X et al., 2023; Devant P et al., 2023; Exconde PM et al., 2023; Chan AH et al., 2023).
Inputs: 2xCASP4:LPS micelles [cytosol]
Outputs: activated CASP4 [cytosol] + LPS micelles [bacterial outer membrane vesicle] + 2 CASP4(271-289) [cytosol]
Catalysed by: 2xCASP4:LPS micelles [cytosol], cysteine-type endopeptidase activity (active unit: CASP4(?-377)) (EC 3.4.22.-)
Inhibited by: CALM:OspC3:CASP4:LPS [cytosol] (active unit: OspC3)
Where:
  CALM:OspC3:CASP4:LPS = complex of 2xCASP4:LPS micelles, 2 CALM:OspC3
References, PMID: 37993712, 35080918, 32109412, 37074641, 38103201, 27281216, 29177860, 25964352, 27339137, 26375259, 25119034, 37993714, 26375003, 27383986, 27418190, 37558421
Leads on, in another pathway, to: CASP4 cleaves IL1B at D116 (in CASP4-mediated substrate cleavage); CASP4 cleaves IL18 at D36 (in CASP4-mediated substrate cleavage); CASP4 cleaves GSDMD (in CASP4-mediated substrate cleavage); CASP4 cleaves IL1B at D27 (in CASP4-mediated substrate cleavage)

7. SERPINB1 binds CASP4
SERPINB1 binding can inhibit the activation of inflammatory caspase-4 (CASP4), thereby modulating CASP4-mediated inflammation and pyroptosis (Choi YJ et al., 2019).
Inputs: CASP4(?-377) + SERPINB1
Outputs: CASP4:SERPINB1
Location: cytosol
References, PMID: 30692621

Members (5): CALM1, CALM2, CALM3, CASP4, SERPINB1
Shigella flexneri genes: ospC3